C4a-C8x:O4a+*-*+C8x:C8y-C8y; C4a-C8x:O4a+*-*+C8x:N1b-N4x
KEGG reaction class RC00699 (atom-type changes at the reaction centre, the different atoms and the matched atoms)

Substrate-product pairs:
Indole / 2-Formylaminobenzaldehyde

Reactions:
Indole + Oxygen <=> 2-Formylaminobenzaldehyde (R02338)
